MIR583 (Homo sapiens): relations recorded in Comparative Toxicogenomics Database

MIR583 is affected by Radon [PMID 23294299]; butanal [PMID 30002397]; heptanal [PMID 30002397]; hexanal [PMID 30002397]; nonanal [PMID 30002397]; octanal [PMID 30002397]; pentanal [PMID 30002397]; propanal [PMID 30002397].